arsenic detoxification (plants) (MetaCyc pathway; reactions matched in BKMS-react)

- no enzyme assigned: arsenous acid + phytochelatin 3 = arsenic-phytochelatin 3 + H2O
   note: |FRAME: GLUTATHIONE Glutathione| (GSH) is the major thiol in mammalian cells, present at millimolar concentrations. It reacts readily with As(III) to form the triglutathione complex inside cells |CITS: [7841340]|. Some microorganisms use thiols other than GSH as their major intracellular reductant and may form different As—thiol conjugates |CITS: [25325836]|.  The |FRAME: CPD-22658| complex is unstable in vitro, and dithiols (such as cysteine groups of |FRAME: EC-2.1.1.137|) can readily abstract As(III) from it |CITS: [25325836]|.; natural substrates
   ids: MetaCyc RXN-22340
- arsenate reductase (glutathione/glutaredoxin) (EC 1.20.4.1) [Escherichia coli K-12 yfjU, arsC; Arabidopsis thaliana CDC25, HAC1]: arsenate + glutathione + reduced glutaredoxin + H+ = arsenous acid + [glutaredoxin]-glutathione disulfide + H2O
   note: natural substrates, generic
   ids: MetaCyc RXN-982
- ABC-type glutathione-S-conjugate transporter (EC 7.6.2.3) [Homo sapiens ABCC1, ABCC2, ABCC3, ABCC4, ABCC6, ABCC10, ABCC11, RALBP1; Mus musculus Abcc1, Abcc2, Abcc3, Abcc4, Abcc6, Abcc10, Ralbp1; Saccharomyces cerevisiae S288C YCF1, YOR1]: ATP + arsenic-phytochelatin 3 + H2O = ADP + arsenic-phytochelatin 3 + phosphate + H+
   note: natural substrates
   ids: MetaCyc RXN-22341
- no enzyme assigned: H+ + arsenous acid = H+ + arsenous acid
   note: natural substrates
   ids: MetaCyc RXN-22385
- no enzyme assigned: arsenous acid = arsenous acid
   note: natural substrates
   ids: MetaCyc TRANS-RXN0-551
- no enzyme assigned: arsenate + H+ = H+ + arsenate
   note: natural substrates
   ids: MetaCyc TRANS-RXN0-550
Gene names in square brackets are Swiss-Prot proteins with that EC number.